# Phosphatidylcholine Biosynthesis PC(13D5/11M5) (SMP0030265, PW031147)

Organism: Homo sapiens
Category: Metabolite Pathway / Metabolic

## Reactions
1. Ethanolamine + Adenosine triphosphate => Adenosine diphosphate + Hydrogen Ion + O-Phosphoethanolamine; enzyme: Choline kinase alpha (CHKA); EC 2.7.1.82
2. Cytidine triphosphate + O-Phosphoethanolamine => CDP-Ethanolamine + Pyrophosphate; enzyme: Ethanolamine-phosphate cytidylyltransferase (PCYT2); EC 2.7.7.14
3. CDP-Ethanolamine + DG(13D5/11M5/0:0) => Cytidine monophosphate + PE(13D5/11M5); enzyme: Choline/ethanolaminephosphotransferase 1 (CEPT1)
4. PE(13D5/11M5) + S-Adenosylmethionine => PE-NMe(13D5/11M5) + S-Adenosylhomocysteine; enzyme: Phosphatidylethanolamine N-methyltransferase (PEMT)
5. PE-NMe(13D5/11M5) + S-Adenosylmethionine => S-Adenosylhomocysteine + PE-NMe2(13D5/11M5); enzyme: Phosphatidylethanolamine N-methyltransferase (PEMT); EC 2.1.1.71
6. PE-NMe2(13D5/11M5) + S-Adenosylmethionine => S-Adenosylhomocysteine + PC(13D5/11M5); enzyme: Phosphatidylethanolamine N-methyltransferase (PEMT); EC 2.1.1.71
7. Choline + Adenosine triphosphate => Adenosine diphosphate + Phosphorylcholine; enzyme: Choline kinase alpha (CHKA)
8. Cytidine triphosphate + Phosphorylcholine => CDP-Choline + Pyrophosphate; enzyme: Choline-phosphate cytidylyltransferase A (PCYT1A); EC 2.7.7.15
9. DG(13D5/11M5/0:0) + CDP-Choline => Cytidine monophosphate + Hydrogen Ion + PC(13D5/11M5); enzyme: Choline/ethanolaminephosphotransferase 1 (CEPT1)
10. PS(13D5/11M5) => PE(13D5/11M5) + Carbon dioxide; enzyme: Phosphatidylserine decarboxylase proenzyme (PISD)

## Proteins
Phosphatidylethanolamine N-methyltransferase (PEMT, Q9UBM1); Phosphatidylserine decarboxylase proenzyme (PISD, Q9UG56); Ethanolamine-phosphate cytidylyltransferase (PCYT2, Q99447); Choline/ethanolaminephosphotransferase 1 (CEPT1, Q9Y6K0); Choline kinase alpha (CHKA, P35790); Choline-phosphate cytidylyltransferase A (PCYT1A, P49585)

## Metabolites
Adenosine diphosphate; Adenosine triphosphate; CDP-Choline; CDP-Ethanolamine; Carbon dioxide; Choline; Cytidine monophosphate; Cytidine triphosphate; DG(13D5/11M5/0:0); Ethanolamine; Hydrogen Ion; O-Phosphoethanolamine; PC(13D5/11M5); PE(13D5/11M5); PE-NMe(13D5/11M5); PE-NMe2(13D5/11M5); PS(13D5/11M5); Phosphorylcholine; Pyrophosphate; S-Adenosylhomocysteine; S-Adenosylmethionine

## Description
Phosphatidylcholines (PC) are a class of phospholipids that incorporate a phosphocholine headgroup into a diacylglycerol backbone. They are the most abundant phospholipid in eukaryotic cell membranes and has both structural and signalling roles. In eukaryotes, there exist two phosphatidylcholine biosynthesis pathways: the Kennedy pathway and the methylation pathway. The Kennedy pathway begins with the direct phosphorylation of free choline into phosphocholine followed by conversion into CDP-choline and subsequently phosphatidylcholine. It is the major synthesis route in animals. The methylation pathway involves the 3 successive methylations of phosphatidylethanolamine to form phosphatidylcholine. The first reaction of the Kennedy pathway involves the cytosol-localized enzyme choline/ethanolamine kinase catalyzing the conversion of choline into phosphocholine. Second, choline-phosphate cytidylyltransferase, localized to the endoplasmic reticulum membrane, catalyzes the conversion of phosphocholine to CDP-choline. Last, choline/ethanolaminephosphotransferase catalyzes phosphatidylcholine biosynthesis from CDP-choline. It requires either magnesium or manganese ions as cofactors. A parallel Kennedy pathway forms phosphatidylethanolamine from ethanolamine - the only difference being a different enzyme, ethanolamine-phosphate cytidylyltransferase, catalyzing the second step. Phosphatidylethanolamine is also synthesized from phosphatidylserine in the mitochondrial membrane by phosphatidylserine decarboxylase. Phosphatidylethanolamine funnels into the methylation pathway in which phosphatidylethanolamine N-methyltransferase (PEMT) then catalyzes three sequential N-methylation steps to convert phosphatidylethanolamine to phosphatidylcholine. PEMT uses S-adenosyl-L-methionine as a methyl donor.

## References
PMID 19915674, PMID 22791820, PMID 10893425, PMID 24387990, PMID 24387991, PMID 7918629, PMID 9083101, PMID 14702039